Ortholog: Krischvirus endoribonuclease
KEGG ortholog K27642
